L-lysine biosynthesis via DAP pathway in Paracidovorax citrulli (strain AAC00-1) (Acidovorax citrulli)

Class: Amino-acid biosynthesis

Sub-pathway: LL-2,6-diaminopimelate from (S)-tetrahydrodipicolinate (succinylase route)
Step 1 of 3: 2,3,4,5-tetrahydropyridine-2,6-dicarboxylate N-succinyltransferase, gene dapD (Aave_2484), UniProt A1TQ21, EC 2.3.1.117
  (S)-2,3,4,5-tetrahydrodipicolinate + succinyl-CoA + H2O = (S)-2-succinylamino-6-oxoheptanedioate + CoA [RHEA:17325]
  Location: Cytoplasm
  Evidence for the pathway: by sequence model
Step 3 of 3: Succinyl-diaminopimelate desuccinylase, gene dapE (Aave_2482), UniProt A1TQ19, EC 3.5.1.18
  N-succinyl-(2S,6S)-2,6-diaminopimelate + H2O = (2S,6S)-2,6-diaminopimelate + succinate [RHEA:22608]
  Cofactors: Zn(2+), Co(2+)
  Evidence for the pathway: by sequence model

Sub-pathway: DL-2,6-diaminopimelate from LL-2,6-diaminopimelate
Step 1 of 1: Diaminopimelate epimerase, gene dapF (Aave_0799), UniProt A1TKA9, EC 5.1.1.7
  (2S,6S)-2,6-diaminopimelate = meso-2,6-diaminopimelate [RHEA:15393]
  Location: Cytoplasm
  Function: Catalyzes the stereoinversion of LL-2,6-diaminopimelate (L,L-DAP) to meso-diaminopimelate (meso-DAP), a precursor of L-lysine and an essential component of the bacterial peptidoglycan.
  Evidence for the pathway: by sequence model
